CK2 (Caseine Kinase 2)
Signalling relations curated in SPIKE. Organism: Homo sapiens.
holoenzyme generated by the tight association of two ? or ?' catalytic subunits with a dimer of ? regulatory subunits Litchfield D.W. et al. (2003) Biochem J. 369: 1-15

- Complex with members: CSNK2A1, CSNK2B
- Upstream: TP53 inhibits (-) CK2 by physical interaction, acting on CSNK2B [Schuster 2001, PMID 11180407]
- Upstream: NOLC1 inhibits (-) CK2 by physical interaction, acting on CSNK2A1 [Kim 2006, PMID 17038328]
- Upstream: MAPK14 activates (+) CK2 by phosphorylation, acting on CSNK2A1. The mechanism of activation is not clearly shown. [Kato 2003, PMID 14580335] [Hildesheim 2005, PMID 15649893]
- Downstream: CK2 activates (+) MYC by phosphorylation [Channavajhala 2002, PMID 12149649]
- Downstream: CK2 inhibits (-) PML by phosphorylation [Bernardi 2008, PMID 18931695]
- Downstream: CK2 regulates (effect not stated) GAP43 by phosphorylation [Apel 1991, PMID 1828073]
- Downstream: CK2 regulates (effect not stated) NFE2L2 by transcription regulation. High levels of phosphrylation bt CK2 may cause nfe2l2 degradeation [Pi 2007, PMID 17512459]
- Downstream: CK2 regulates (effect not stated) GYS2 by phosphorylation [Cohen 2001, PMID 11584304]
- Downstream: CK2 activates (+) CFAP100 by phosphorylation [Bandhakavi 2003, PMID 12435747]
- Downstream: CK2 regulates (effect not stated) GYS1 by phosphorylation [Cohen 2001, PMID 11584304]
- Downstream: CK2 activates (+) SMC3 by phosphorylation [Luo 2008, PMID 18442975]
- Downstream: CK2 inhibits (-) GYS1 by phosphorylation [Doble 2003, PMID 12615961]
- Downstream: CK2 inhibits (-) NFKBIA by phosphorylation [Di Maira 2005, PMID 15818404]
- Downstream: CK2 regulates (effect not stated) TOP2A by phosphorylation [Filhol 2009, PMID 19387551] [Litchfield 2003, PMID 12396231]
- Downstream: CK2 regulates (effect not stated) CDK1 by phosphorylation [Litchfield 2003, PMID 12396231]
- Downstream: CK2 regulates (effect not stated) CDC34 by phosphorylation [Litchfield 2003, PMID 12396231]
- Downstream: CK2 activates (+) CDH1 by phosphorylation [Lickert 2000, PMID 10671552]
- Downstream: CK2 activates (+) CTNNB1 by phosphorylation [Bek 2002, PMID 12432063] [Song 2003, PMID 12700239]
- Downstream: CK2 activates (+) DVL2 by phosphorylation [Song 2000, PMID 10806215]
- Downstream: CK2 activates (+) DVL3 by phosphorylation [Song 2000, PMID 10806215]
- Downstream: CK2 activates (+) XRCC4 by phosphorylation [Koch 2004, PMID 15385968]
- Downstream: CK2 activates (+) the regulation of PNKP by XRCC4 by mrna stability, acting on XRCC4 [Koch 2004, PMID 15385968]
- Downstream: CK2 activates (+) CREB1 by phosphorylation [Shanware 2007, PMID 17209043]
- Downstream: CK2 regulates (effect not stated) MAX by phosphorylation [Berberich 1992, PMID 1737614]
- Downstream: CK2 activates (+) MAX by phosphorylation. inhibits irs degradation by caspase 5 [Krippner-Heidenreich 2001, PMID 11535131]
- Downstream: CK2 regulates (effect not stated) EIF2S2 by phosphorylation [Kimball 1999, PMID 10216940]
- Downstream: CK2 inhibits (-) ATF1 by phosphorylation [Shanware 2010, PMID 20730097]
- Downstream: CK2 inhibits (-) CREB1 by phosphorylation [Shanware 2010, PMID 20730097]
- Downstream: CK2 activates (+) DVL1 by phosphorylation [Song 2000, PMID 10806215] [Bernatik 2011, PMID 21285348]
- Downstream: CK2 activates (+) DVL by phosphorylation [Song 2000, PMID 10806215]
- Downstream: CK2 activates (+) EIF5 by phosphorylation [Homma 2008, PMID 18649047]
- Downstream: CK2 activates (+) RPS6KA4 by phosphorylation [Jacks 2010, PMID 19933278]
- Downstream: CK2 activates (+) LEF1 by phosphorylation [Hammerlein 2005, PMID 15747065]
- Downstream: CK2 activates (+) HMGN1 by phosphorylation. In Vitro [Jiang 2006, PMID 16729963]
- Downstream: CK2 inhibits (-) H4 by phosphorylation, acting on H4C15 [Cheung 2005, PMID 15823538]
- Downstream: CK2 inhibits (-) CDC25C by phosphorylation [Bj?rling-Poulsen 2005, PMID 15940255]
- Downstream: CK2 activates (+) CDC25B by phosphorylation [Bj?rling-Poulsen 2005, PMID 15940255]
- Downstream: CK2 inhibits (-) SIX1 by phosphorylation. lose of DNA binding features of this transcription factor, and thus reducing it affect on transcription ellevation of some genes, but promotion of the G2/M transition [Ford 2000, PMID 10801845]
- Downstream: CK2 activates (+) TP53 by phosphorylation [Bibby 2005, PMID 15951851]
- Downstream: CK2 activates (+) SIRT1 by phosphorylation [Kang 2009, PMID 19680552]
- Downstream: CK2 activates (+) NOL3 by phosphorylation [Li 2002, PMID 12191471]
- Downstream: CK2 inhibits (-) the regulation of BID by CASP8 by phosphorylation, acting on BID [Desagher 2001, PMID 11583622]
- Downstream: CK2 inhibits (-) CASP2 by phosphorylation [Shin 2005, PMID 16193064]
- Downstream: CK2 regulates (effect not stated) CDKN1A by phosphorylation [Romero-Oliva 2001, PMID 11255227]
- Downstream: CK2 regulates (effect not stated) CDKN1B by phosphorylation [Tapia 2004, PMID 15034923]
- Downstream: CK2 inhibits (-) SSRP1 by phosphorylation [Li 2005, PMID 15659405]
- Downstream: CK2 inhibits (-) FACT complex by phosphorylation, acting on SSRP1 [Li 2005, PMID 15659405]
- Downstream: CK2 activates (+) HDAC2 by phosphorylation [Tsai 2002, PMID 12082111]
- Downstream: CK2 activates (+) TOP2A by phosphorylation [Escargueil 2007, PMID 17212588]
- Downstream: CK2 activates (+) CAK by phosphorylation, acting on CCNH [Schneider 2002, PMID 12140753]
- Downstream: CK2 activates (+) HDAC3 by phosphorylation [Zhang 2005, PMID 15805470]
- Downstream: CK2 activates (+) XRCC1 by phosphorylation [Whitehouse 2001, PMID 11163244] [Loizou 2004, PMID 15066279]
- Downstream: CK2 inhibits (-) HP1-BETA-H3K9me by phosphorylation, acting on CBX1 [Ayoub 2008, PMID 18438399]
- Downstream: CK2 inhibits (-) the regulation of the regulation of H2AX by ATM by HP1-BETA-H3K9me by phosphorylation, acting on H3-4 [Ayoub 2008, PMID 18438399]
- Downstream: CK2 inhibits (-) WEE1 by phosphorylation [Watanabe 2005, PMID 16085715]
- Downstream: CK2 activates (+) CBX1 by phosphorylation. Phosphorylation of HP1-b on amino acid Thr 51 accompanies mobilization, releasing HP1-b from chromatin by disrupting hydrogen bonds that fold its chromodomain around H3K9me. [Ayoub 2008, PMID 18438399]
- Downstream: CK2 activates (+) MDC1 by phosphorylation [Melander 2008, PMID 18411307] [Iijima 2008, PMID 18772547]
- Downstream: CK2 inhibits (-) H4C16 by phosphorylation [Utley 2005, PMID 16135807] [Cheung 2005, PMID 15823538]
- Downstream: CK2 activates (+) APC by phosphorylation [Hildesheim 2005, PMID 15649893]
- Interacts with: TP53 (IP) [PMID 15951851]; TOP2A (IP) [PMID 15951851]; TOP1 (IP) [PMID 12841581]; NOLC1 (Y2H) [PMID 12396231]; CTNNB1 (IP) [PMID 15951851]; DVL1 [PMID 9214626, 10806215]; FACT complex (Y2H) [PMID 19639603]; CDC37 (Y2H) [PMID 12396231]; FGF1 (Y2H) [PMID 12396231]; FGF2 (Y2H) [PMID 12396231]; CAF-1 (Y2H) [PMID 12396231]; FAF1 (Y2H) [PMID 12396231]; HSP90AA1 (Y2H) [PMID 12396231]